1-Hydroxy-2-acetamidofluorene
KEGG compound C14481
Also called: 1-Hydroxy-N-2-fluorenylacetamide; N-(1-Hydroxyfluoren-2-yl)-acetamide

Properties
- Formula: C15H13NO2
- Exact mass: 239.0946
- Mol weight: 239.2692

Cross-references
- CAS: 2784-86-3
- PubChem: 17395481
- ChEBI: 34090
- NIKKAJI: J2.164D
